Heme O biosynthesis in Mycobacterium bovis (strain BCG / Tokyo 172 / ATCC 35737 / TMC 1019)

Class: Porphyrin-containing compound metabolism

Sub-pathway: heme O from protoheme
Step 1 of 1: Protoheme IX farnesyltransferase, gene ctaB (JTY_1487), UniProt C1AN96, EC 2.5.1.141
  heme b + (2E,6E)-farnesyl diphosphate + H2O = Fe(II)-heme o + diphosphate [RHEA:28070]
  Location: Cell membrane; Multi-pass membrane protein
  Function: Converts heme B (protoheme IX) to heme O by substitution of the vinyl group on carbon 2 of heme B porphyrin ring with a hydroxyethyl farnesyl side group.
  Evidence for the pathway: by sequence model
